Pak1ip1, PAK1 interacting protein 1 (Rattus norvegicus)
=======================================================

Lipid-related gene in the LIPID MAPS Proteome Database (LMP013431). Gene ID 361232. UniProt Q32PZ0.

Alternate names: p21-activated protein kinase-interacting protein 1;
Map Location: 17p12
GO process: cell proliferation (IEA); palate development (IEA)
GO component: nucleolus (IEA); plasma membrane (IEA)
Domains: G-protein beta WD-40 repeat; WD40 repeat, conserved site; WD40-repeat-containing domain; WD40/YVTN repeat-like-containing domain; WD40_repeat